Possible Homo sapiens genes, matched automatically to the figure's text: TNF, TAB2, TAB1, CRKL, RPS3

Caption: Model illustrating the potential role of CRKL in recruiting NleH1 to inhibit RPS3/NF-κB signaling during A/E pathogen infection. During A/E pathogen infection, NleH1 is injected into host cells through the T3SS and then interacts with CRKL. CRKL interacts with IKKβ and may recruit NleH1 to the RPS3-NF-κB complex, where NleH1 can then inhibit RPS3 phosphorylation. In the absence of CRKL (indicated by dashed lines), NleH1 is not recruited to the IKKβ-RPS3 complex and fails to block RPS3 nuclear translocation. PG, peptidoglycan; TLRs, Toll-like receptors; TNFR, TNF receptor; TRAF, TNF receptor-associated factor; Ub, ubiquitin; RIP, receptor-interacting protein; cIAP, cellular inhibitor of apoptosis protein.
Paper: Escherichia coli Virulence Protein NleH1 Interaction with the v-Crk Sarcoma Virus CT10 Oncogene-like Protein (CRKL) Governs NleH1 Inhibition of the Ribosomal Protein S3 (RPS3)/Nuclear Factor κB (NF-κB) Pathway. Thanh H. Pham, et al. J Biol Chem. 2013 Nov 29;288(48):34567-34574. PMC3843070, F5
Pathway figure: Model illustrating the potential role of CRKL in recruiting NleH1 to inhibit RPS3/NFKB signaling during A/E pathogen infection
